# PTAR1
Organism: Homo sapiens
Identifier: Q7Z6K3
Protein name: Protein prenyltransferase alpha subunit repeat-containing protein 1

Regulation collected from pathway and interaction resources:
- FOXP3 (Forkhead box protein P3) regulates transcription of PTAR1 [HTRIdb; PMID 20554955]
- hsa-miR-101-3p targets the mRNA of PTAR1 [miRTarBase; PMID 34323178]

Intercellular roles and location: intracellular